Cers1 (MGI:MGI:2136690)
GO-CAM causal activity model. Organism: Mus musculus.

Annotated activities:
- Cers1 acts causally upstream of or within brain development [PMID 15248193]